Curated lipid reactions of one Homo sapiens enzyme (SwissLipids):

1. CoA + ATP + hexadecanoate => hexadecanoyl-CoA + diphosphate + AMP (RHEA:30752)
2. ATP + (E)-hexadec-2-enoate + CoA => AMP + (2E)-hexadecenoyl-CoA + diphosphate (RHEA:36140)

This is ACSL5 (Long-chain-fatty-acid--CoA ligase 5, Q9ULC5, 3), Homo sapiens.